Relations of Homo sapiens BTBD6 in Comparative Toxicogenomics Database, through Pathway Commons
This database curates links between chemicals and genes. Its gene-to-gene pairs are inferred by rule, often only because both genes are linked to the same chemical, so the cited papers may not show a direct effect.

BTBD6 has its expression controlled by INS [PMID 28628672]; PPARA [PMID 19710929].
BTBD6 is affected by 3-isobutyl-1-methyl-7H-xanthine [PMID 28628672]; 4,4'-sulfonyldiphenol [PMID 28628672]; aflatoxin B1 [PMID 27153756]; atrazine [PMID 22378314]; benzo[a]pyrene [PMID 27901495]; carbamazepine [PMID 25979313]; cobalt dichloride [PMID 19320972]; dexamethasone [PMID 28628672]; doxorubicin [PMID 29803840]; indometacin [PMID 28628672]; methyl methanesulfonate [PMID 23649840]; pirinixic acid [PMID 19710929]; sunitinib [PMID 31533062]; valproic acid [PMID 29154799].